MNXR155066: UDP-Glucuronosyltransferase (UGT) cytosolic (chenodeoxycholic acid)

Reaction: chenodeoxycholoyl-24-O-(beta-D-glucuronate) + UDP = UDP-alpha-D-glucuronate + chenodeoxycholate
Mass and charge balanced.
Compounds:
- chenodeoxycholoyl-24-O-(beta-D-glucuronate) (MNXM1092652; chebi:136899), C30H47O10, charge -1, SMILES C[C@H](CCC(=O)O[C@@H]1O[C@H](C(=O)[O-])[C@@H](O)[C@H](O)[C@H]1O)[C@H]1CC[C@H]2[C@@H]3[C@H](O)C[C@@H]4C[C@H](O)CC[C@]4(C)[C@H]3CC[C@]12C
- UDP (MNXM1102128; chebi:58223), C9H11N2O12P2, charge -3, SMILES O=C1C=CN([C@@H]2O[C@H](COP(=O)([O-])OP(=O)([O-])[O-])[C@@H](O)[C@H]2O)C(=O)N1
- UDP-alpha-D-glucuronate (MNXM1104890; chebi:58052), C15H19N2O18P2, charge -3, SMILES O=C1C=CN([C@@H]2O[C@H](COP(=O)([O-])OP(=O)([O-])O[C@H]3O[C@H](C(=O)[O-])[C@@H](O)[C@H](O)[C@H]3O)[C@@H](O)[C@H]2O)C(=O)N1
- chenodeoxycholate (MNXM727182; chebi:36234), C24H39O4, charge -1, SMILES C[C@H](CCC(=O)[O-])[C@H]1CC[C@H]2[C@@H]3[C@H](O)C[C@@H]4C[C@H](O)CC[C@]4(C)[C@H]3CC[C@]12C

The same reaction in each source database:
- BiGG CDCA24GSc (UDP-Glucuronosyltransferase (UGT) cytosolic (chenodeoxycholic acid)): UDP C9H11N2O12P2 + Chenodeoxycholic acid-24glucuronide, CDCA-24G = UDP-D-glucuronate + Chenodeoxycholate
- BiGG CDCA24GSr (UDP-Glucuronosyltransferase (UGT) (chenodeoxycholic acid)): UDP C9H11N2O12P2 + Chenodeoxycholic acid-24glucuronide, CDCA-24G = UDP-D-glucuronate + Chenodeoxycholate
- Rhea 52940: chenodeoxycholate + UDP-alpha-D-glucuronate = chenodeoxycholoyl-24-O-(beta-D-glucuronate) + UDP
